Reaction: S-adenosyl-L-homocysteine (MNXM1102167) + a methylated primary amine (MNXM737178) = S-adenosyl-L-methionine (MNXM1363767) + Amine (MNXM735856)
Not balanced or not checked.
Compounds:
- S-adenosyl-L-homocysteine (MNXM1102167; chebi:57856), C14H20N6O5S, charge 0, SMILES NC1=NC=NC2=C1N=CN2[C@@H]1O[C@H](CSCC[C@H]([NH3+])C(=O)[O-])[C@@H](O)[C@H]1O
- a methylated primary amine (MNXM737178; chebi:131823), CH5N*, charge 1, SMILES [*][NH2+]C
- S-adenosyl-L-methionine (MNXM1363767; chebi:59789), C15H23N6O5S, charge 1, SMILES C[S+](CC[C@H]([NH3+])C(=O)[O-])C[C@H]1O[C@@H](N2C=NC3=C2N=CN=C3N)[C@H](O)[C@@H]1O
- Amine (MNXM735856; keggC:C00706), H5N*, charge 0, SMILES [H]N([H])[*]([H])([H])[H]

The same reaction in each source database:
- KEGG: S-Adenosyl-L-methionine + Amine <=> S-Adenosyl-L-homocysteine + Methylated amine

Names: S-adenosyl-L-methionine:amine N-methyltransferase; amine N-methyltransferase
EC numbers: 2.1.1.49 (amine N-methyltransferase)
Source identifiers: KEGG R02808
MetaNetX MNXR147839
